EC 1.4.1.21: aspartate dehydrogenase (BRENDA) (part 1 of 2)
Reaction: 2-iminosuccinate + H2O = oxaloacetate + NH3
Class: Oxidoreductases > Acting on the CH-NH2 group of donors > With NAD+ or NADP+ as acceptor
Synonyms: AspDH, L-aspartate dehydrogenase, L-aspartate:NAD(P)+ oxidoreductase (deaminating), L-aspDH, NAD-dependent aspartate dehydrogenase, NADH2-dependent aspartate dehydrogenase, NADP+-dependent aspartate dehydrogenase, nadX
BRENDA pathways: alanine metabolism; glutamate and glutamine metabolism
KEGG pathways: Alanine, aspartate and glutamate metabolism; Microbial metabolism in diverse environments; Nicotinate and nicotinamide metabolism; Nitrogen metabolism; Taurine and hypotaurine metabolism
MetaCyc pathways: 4-aminobutanoate degradation V; GABA shunt I; L-alanine degradation II (to D-lactate); L-alanine degradation IV; L-glutamate biosynthesis I; L-glutamate biosynthesis II; L-glutamate biosynthesis III; L-glutamate degradation I; L-glutamate degradation V (via hydroxyglutarate); L-glutamate degradation X; L-glutamate degradation XI (reductive Stickland reaction); L-ornithine biosynthesis II; NAD de novo biosynthesis III; ammonia assimilation cycle III; ethene biosynthesis IV (engineered); methylaspartate cycle

Protein in Pseudomonas aeruginosa: ORF PA3505 [Li 2011a]; nadX (Q9HYA4) (gene nadX) [Li 2012]; studied in [Wu 2019]
Natural substrates and products in Pseudomonas aeruginosa: L-aspartate + H2O + NAD(P)+ <=> oxaloacetate + NH3 + NAD(P)H + H+ [Li 2011a, Li 2012]
Substrates and products in Pseudomonas aeruginosa: L-aspartate + H2O + NAD+ <=> oxaloacetate + NH3 + NADH + H+ (the enzyme is capable of utilizing both NAD/H and NADP/H as coenzymes) [Li 2011a]; L-aspartate + H2O + NADP+ <=> oxaloacetate + NH3 + NADPH + H+ (the enzyme is capable of utilizing both NAD/H and NADP/H as coenzymes) [Li 2011a]; the enzyme exhibits a very high specific activity for L-aspartate and oxaloacetate [Li 2011a]; oxaloacetate + NH3 + NADH + H+ <=> L-aspartate + H2O + NAD+ (the enzyme is capable of utilizing both NAD/H and NADP/H as coenzymes) [Li 2011a]; oxaloacetate + NH3 + NADPH + H+ <=> L-aspartate + H2O + NADP+ (the enzyme is capable of utilizing both NAD/H and NADP/H as coenzymes) [Li 2011a]; L-aspartate + H2O + NAD+ <=> oxaloacetate + NH3 + NADH + H+ [Li 2012]; L-aspartate + H2O + NADP+ <=> oxaloacetate + NH3 + NADPH + H+ [Li 2012]; AspDH catalysis involves the transfer of pro-R (A-type) hydrogen from the nicotinamide moiety of the reduced coenzyme. AspDHs exhibit a characteristically narrow substrate range, with exclusive activity for L-Asp and oxaloacetate [Li 2012]; oxaloacetate + NH3 + NADH + H+ <=> L-aspartate + H2O + NAD+ [Li 2012]; oxaloacetate + NH3 + NADPH + H+ <=> L-aspartate + H2O + NADP+ [Li 2012]; oxaloacetate + NH3 + NADH + H+ -> L-aspartate + H2O + NAD+ [Wu 2019]; oxaloacetate + NH3 + NADPH + H+ -> L-aspartate + H2O + NADP+ [Wu 2019]
Cofactors in Pseudomonas aeruginosa: the enzyme is capable of utilizing both NAD/H and NADP/H as coenzymes [Li 2011a]; NAD+ [Li 2011a, Li 2012]; NADH [Li 2011a, Li 2012]; NADP+ [Li 2011a, Li 2012]; NADPH [Li 2011a, Li 2012]; L-AspDH can utilize both NAD+ and NADP+ as a coenzyme, albeit at different efficiencies, similar Km values for NADP+ and NAD+ [Li 2012]
KM in Pseudomonas aeruginosa: Michaelis-Menten kinetics [Li 2011a]; 0.045 mM for NADH (pH 8.2, 37°C) [Li 2011a, Li 2012]; 0.052 mM for NADPH (pH 8.2, 37°C) [Li 2011a]; 0.47 mM for NAD+ (pH 9.8, 37°C) [Li 2011a, Li 2012]; 0.47 mM for NADP+ (pH 9.8, 37°C) [Li 2011a, Li 2012]; 2.12 mM for oxaloacetate (pH 8.2, 37°C, with NADH) [Li 2011a, Li 2012]; 3.14 mM for oxaloacetate (pH 8.2, 37°C, with NADPH) [Li 2011a]; 4.74 mM for L-aspartate (pH 9.8, 37°C, with NADP+) [Li 2011a, Li 2012]; 4.87 mM for L-aspartate (pH 9.8, 37°C, with NAD+) [Li 2011a, Li 2012]; 10.1 mM for NH3 (pH 8.2, 37°C, with NADH) [Li 2011a, Li 2012]; 12.7 mM for NH3 (pH 8.2, 37°C, with NADPH) [Li 2011a]; 0.042 mM for NADH (pH 8.2, 37°C) [Wu 2019]; 0.057 mM for NADPH (pH 8.2, 37°C) [Wu 2019]
kcat in Pseudomonas aeruginosa: 42.7 s-1 for L-aspartate (pH 9.8, 37°C, with NADP+) [Li 2011a]; 46.1 s-1 for NADP+ (pH 9.8, 37°C) [Li 2011a]; 59.7 s-1 for L-aspartate (pH 9.8, 37°C, with NAD+) [Li 2011a]; 62 s-1 for NH3 (pH 8.2, 37°C, with NADH) [Li 2011a]; 62.9 s-1 for NAD+ (pH 9.8, 37°C) [Li 2011a]; 68.4 s-1 for oxaloacetate (pH 8.2, 37°C, with NADH) [Li 2011a]; 70.5 s-1 for NADH (pH 8.2, 37°C) [Li 2011a]; 71.6 s-1 for oxaloacetate (pH 8.2, 37°C, with NADPH) [Li 2011a]; 77.6 s-1 for NH3 (pH 8.2, 37°C, with NADPH) [Li 2011a]; 80.2 s-1 for NADPH (pH 8.2, 37°C) [Li 2011a, Wu 2019]; 68.4 s-1 for NADH (pH 8.2, 37°C) [Wu 2019]
kcat/KM in Pseudomonas aeruginosa: 6.11 mM-1 s-1 for NH3 (pH 8.2, 37°C, with NADPH) [Li 2011a]; 6.14 mM-1 s-1 for NH3 (pH 8.2, 37°C, with NADH) [Li 2011a]; 9.01 mM-1 s-1 for L-aspartate (pH 9.8, 37°C, with NADP+) [Li 2011a]; 12.3 mM-1 s-1 for L-aspartate (pH 9.8, 37°C, with NAD+) [Li 2011a]; 22.8 mM-1 s-1 for oxaloacetate (pH 8.2, 37°C, with NADPH) [Li 2011a]; 32.3 mM-1 s-1 for oxaloacetate (pH 8.2, 37°C, with NADH) [Li 2011a]; 98.1 mM-1 s-1 for NADP+ (pH 9.8, 37°C) [Li 2011a]; 133.8 mM-1 s-1 for NAD+ (pH 9.8, 37°C) [Li 2011a]; 1542 mM-1 s-1 for NADPH (pH 8.2, 37°C) [Li 2011a]; 1567 mM-1 s-1 for NADH (pH 8.2, 37°C) [Li 2011a]; 1407 mM-1 s-1 for NADPH (pH 8.2, 37°C) [Wu 2019]; 1629 mM-1 s-1 for NADH (pH 8.2, 37°C) [Wu 2019]
Specific activity in Pseudomonas aeruginosa: 127 µmol/min/mg (purified enzyme, substrate L-aspartate, pH 8.2, 37°C) [Li 2011a]; 147 µmol/min/mg (purified enzyme, substrate oxaloacetate, pH 8.2, 37°C) [Li 2011a]; 127 µmol/min/mg (pH 9.8, 37°C) [Li 2012]
Function in Pseudomonas aeruginosa: evolution (L-aspartate dehydrogenase is a rare member of amino acid dehydrogenase superfamily) [Li 2011a]; evolution (L-AspDH members and other putative homologs share surprisingly low homology, below 10%, with the other amino acid dehydrogenases) [Li 2012]; three-dimensional structure comparisons, overview [Li 2012]; physiological function (involvement of L-AspDH in NAD biosynthesis, overview) [Li 2012]
Variants in Pseudomonas aeruginosa: establishing of a L-Asp production system consisting of PaeAspDH, Bacillus subtilis malate dehydrogenase and Escherichia coli fumarase, achieving a high level of L-Asp production from fumarate in fed-batch process with a molar conversion yield of 89.4% in LB medium supplemented with fumarate, and 100 mM NH4Cl, overview, or in the same production system with glucose M9 minimal medium containing 50 mM glucose and 80 mM urea as carbon and nitrogen source, respectively [Li 2011a]; L-Asp production system consisting of PaeAspDH, Bacillus subtilis malate dehydrogenase and Escherichia coli fumarase, achieving a high level of L-Asp production from fumarate in fed-batch process with a molar conversion yield of 89.4% in LB medium supplemented with fumarate, and 100 mM NH4Cl, overview, or in the same production system with glucose M9 minimal medium containing 50 mM glucose and 80 mM urea as carbon and nitrogen source, respectively [Li 2012]
Subunits in Pseudomonas aeruginosa: dimer (2 * 27920, sequence calculation, 2 * 28000, SDS-PAGE) [Li 2011a]; enzyme homology modeling, overview [Li 2011a]; homodimer (2 * 28000) [Li 2012]; three-dimensional structure comparisons, overview [Li 2012]
Molecular weight in Pseudomonas aeruginosa: 27920 Da (2 * 27920, sequence calculation, 2 * 28000, SDS-PAGE) [Li 2011a]; 28000 Da (2 * 27920, sequence calculation, 2 * 28000, SDS-PAGE) [Li 2011a]; 60000 Da (gel filtration) [Li 2011a]; 28000 Da (2 * 28000) [Li 2012]
pH optimum in Pseudomonas aeruginosa: 8.2 (amination) [Li 2011a]; 9.8 (deamination) [Li 2011a, Li 2012]
Temperature optimum in Pseudomonas aeruginosa: 37 °C (assay at) [Li 2011a]; 50 °C [Li 2012]
pH stability in Pseudomonas aeruginosa: 5.8-6.6 (stable) [Li 2012]
Thermal stability in Pseudomonas aeruginosa: 48 °C (20 min, Tm of purified enzyme) [Li 2011a, Li 2012]; 60 °C (20 min, Tm of purified enzyme in presence of 0.4 M NaCl or 30% glycerol) [Li 2011a]; improving the thermostability of mesophilic AspDHs by the addition of 0.4 M NaCl or 30% glycerol [Li 2012]
Cloning in Pseudomonas aeruginosa: ORF PA3505, DNA and amino acid sequence determination and analysis, overexpression in Escherichia coli strain BL21 (DE3) [Li 2011a]; gene nadX, phylogenetic analysis [Li 2012]
Purification in Pseudomonas aeruginosa: recombinant enzyme from Escherichia coli strain BL21 (DE3) to homogeneity [Li 2011a]
Application in Pseudomonas aeruginosa: analysis (usage of AspDH in the quantitative measurement of amino acids, 2-oxo acids, and ammonia or urea in studies involving clinical settings, bioprocess control, and nutrition) [Li 2012]; synthesis (potential application of AspDH for cost-effective and efficient L-Asp production via both fermentative and enzymatic systems. The ability to catalyze stereospecific reactions has also stimulated research interest in amino acid dehydrogenases as biocatalysts to produce synthons for pharmaceutical and food industries, e.g., enantiomerically pure non-natural amino acids as drug precursors) [Li 2012]; synthesis (individual overexpression of ASPDH, aspartate-semialdehyde dehydrogenase from Tistrella mobilis, dihydrodipicolinate reductase from Escherichia coli, and diaminopimelate dehydrogenase from Pseudothermotoga thermarum in Corynebacterium glutamicum LC298, a basic lysine producer, increases the production of lysine by 30.7%, 32.4%, 17.4%, and 36.8%, respectively. The highest increase of lysine production (30.7%) is observed for a triple-mutant strain (27.7 g/L, 0.35 g/g glucose) expressing ASPDH, aspartate-semialdehyde dehydrogenase from Tistrella mobilis, dihydrodipicolinate reductase from Escherichia coli. A quadruple-mutant strain expressing all of the four NADH-utilizing enzymes allows high lysine production (24.1 g/l, 0.30 g/g glucose) almost independent of the oxidative pentose phosphate pathway) [Wu 2019]
Names used in Pseudomonas aeruginosa: L-aspDH [Li 2011a, Li 2012]; L-aspartate dehydrogenase [Li 2012]

Protein in Thermotoga maritima: nadX (Q9X1X6) [Yang 2003, Yoneda 2007]; gene nadX [Li 2012]; studied in [Ozyurt 2013]
Natural substrates and products in Thermotoga maritima: L-aspartate + NAD(P)+ -> oxaloacetate + NH4+ + NAD(P)H [Yang 2003]; oxaloacetate + NAD(P)H + NH4+ -> L-aspartate + NAD(P)+ [Yang 2003]; L-aspartate + H2O + NAD(P)+ <=> oxaloacetate + NH3 + NAD(P)H + H+ [Li 2012, Ozyurt 2013]
Substrates and products in Thermotoga maritima: L-aspartate + H2O + NAD+ <=> oxaloacetate + NH3 + NADH + H+ [Yang 2003, Li 2012]; L-aspartate + NAD(P)+ <=> oxaloacetate + NH4+ + NAD(P)H [Yang 2003]; L-aspartate + NAD+ -> oxaloacetate + NH4+ + NADH [Yoneda 2007]; L-aspartate + H2O + NADP+ <=> oxaloacetate + NH3 + NADPH + H+ [Li 2012]; AspDH catalysis involves the transfer of pro-R (A-type) hydrogen from the nicotinamide moiety of the reduced coenzyme. AspDHs exhibit a characteristically narrow substrate range, with exclusive activity for L-Asp and oxaloacetate [Li 2012]; oxaloacetate + NH3 + NADH + H+ <=> L-aspartate + H2O + NAD+ [Li 2012]; oxaloacetate + NH3 + NADPH + H+ <=> L-aspartate + H2O + NADP+ [Li 2012]; high substrate specificity of aspartate dehydrogenase enzyme [Ozyurt 2013]
Cofactors in Thermotoga maritima: NAD+ [Yang 2003, Yoneda 2007, Li 2012, Ozyurt 2013]; NADH [Yang 2003, Li 2012, Ozyurt 2013]; NADP+ [Yang 2003, Li 2012, Ozyurt 2013]; NADPH [Yang 2003, Li 2012, Ozyurt 2013]; L-AspDH can utilize both NAD+ and NADP+ as a coenzyme, albeit at different efficiencies [Li 2012]
Inhibitors (-) in Thermotoga maritima: L-malate (competitive) [Yang 2003]; NH4+ (competitive) [Yang 2003]
Ki in Thermotoga maritima: 4.02 mM for L-malate (+/- 0.48) [Yang 2003]; 32.5 mM for NH4+ (+/- 4.9) [Yang 2003]
KM in Thermotoga maritima: 0.067 mM for L-Asp (cofactor NAD+) [Yang 2003]; 0.067 mM for L-aspartate (+/- 0.008, with NAD+) [Yang 2003]; 0.25 mM for NAD+ [Yang 2003]; 0.25 mM for NAD+ (+/- 0.02) [Yang 2003]; 0.72 mM for NADP+ [Yang 2003]; 0.72 mM for NADP+ (+/- 0.04) [Yang 2003]; 1.2 mM for L-Asp (cofactor: NADP+) [Yang 2003]; 1.2 mM for L-aspartate (+/- 0.05, with NADP+) [Yang 2003]; 0.067 mM for L-aspartate (pH and temperature not specified in the publication, with NAD+) [Li 2012]; 0.25 mM for NAD+ (pH and temperature not specified in the publication) [Li 2012]; 0.72 mM for NADP+ (pH and temperature not specified in the publication) [Li 2012]; 1.2 mM for L-aspartate (pH and temperature not specified in the publication, with NADP+) [Li 2012]
kcat in Thermotoga maritima: 0.78 s-1 for L-Asp (cofactor NAD+) [Yang 2003]; 0.78 s-1 for L-aspartate (+/- 0.02, with NAD+) [Yang 2003]; 1.2 s-1 for NAD+ [Yang 2003]; 1.2 s-1 for NAD+ (+/- 0.04, with L-aspartate) [Yang 2003]; 4.9 s-1 for L-Asp (cofactor NADP+) [Yang 2003]; 4.9 s-1 for L-aspartate (+/- 0.09, with NADP+) [Yang 2003]; 7.2 s-1 for NADP+ [Yang 2003]; 7.2 s-1 for NADP+ (+/- 0.17, with L-aspartate) [Yang 2003]
Specific activity in Thermotoga maritima: 1.63 µmol/min/mg (+/- 0.15, L-aspartate with NAD+) [Yang 2003]; 3.36 µmol/min/mg (+/- 0.25, NAD+ with L-aspartate) [Yang 2003]; 9.51 µmol/min/mg (+/- 0.17, L-aspartate with NADP+) [Yang 2003]; 12.32 µmol/min/mg (+/- 0.88, NADP+ with L-aspartate) [Yang 2003]
Function in Thermotoga maritima: evolution (L-AspDH members and other putative homologs share surprisingly low homology, below 10%, with the other amino acid dehydrogenases) [Li 2012]; three-dimensional structure comparisons, overview [Li 2012]; physiological function (involvement of L-AspDH in NAD biosynthesis, overview) [Li 2012]
Subunits in Thermotoga maritima: dimer (crystal structure) [Yang 2003]; dimer (from crystal structure) [Yang 2003]; dimer (x-ray crystallography) [Yoneda 2007]; homodimer (2 * 27000) [Li 2012]; three-dimensional structure comparisons, overview [Li 2012]
Molecular weight in Thermotoga maritima: 27000 Da (2 * 27000) [Li 2012]
pH optimum in Thermotoga maritima: 8 (oxaloacetate animation) [Yang 2003]; 8 (oxaloacetate amination) [Yang 2003]; 9.8 (L-Asp oxidation) [Yang 2003]; 9.8 (L-aspartate oxidation) [Yang 2003]
pH range in Thermotoga maritima: 8-10.5 (L-Asp oxidation) [Yang 2003]; 8-10.5 (L-aspartate oxidation) [Yang 2003]
Temperature optimum in Thermotoga maritima: 70 °C [Yang 2003]; 70 °C (above) [Li 2012]
Temperature range in Thermotoga maritima: 25-90 °C [Yang 2003]
Thermal stability in Thermotoga maritima: 100 °C (the half life at 100°C is 10.7 min) [Yoneda 2007]; thermostability of TmaAspDH is mainly ascribed to the intersubunit ion and aromatic pair interactions in the enzyme [Li 2012]; 80 °C (above, Tm of purified enzyme) [Li 2012]; 100 °C (half-life is 10.7 min) [Li 2012]
Stability in Thermotoga maritima: stable [Yang 2003]
Storage in Thermotoga maritima: 4°C, 5% glycerol, 0.5 M NaCl, pH 7.5, no loss in activity after several months [Yang 2003]
Crystal structure in Thermotoga maritima: sitting drop vapour diffusion method with 100 mM phosphate-citrate buffer pH 4.2 (60.5 mM, Na2HPO4, 39.5 mM citric acid), 5% (v/v) polyethylene glycol 3000 (PEG 3000), 10% (v/v) glycerol and 22% (v/v) 1,2-propanediol [Yoneda 2007]
Cloning in Thermotoga maritima: expressed in Escherichia coli [Yoneda 2007]; gene nadX, the gene forms an operon with the NAD biosynthesis genes nadA and nadC [Li 2012]; expression of N-terminally His-tagged and GFP-tagged enzyme, using the flexible GGSGG linker, in Escherichia coli. The recombinant tagged aspartate dehydrogenase functions as the biorecognition element, and aspartate-induced conformational change is converted to a fluorescence signal by GFP, method, overview [Ozyurt 2013]
Purification in Thermotoga maritima: recombinant His-tagged enzyme from Escherichia coli by nickel affinity chromatography [Ozyurt 2013]
Application in Thermotoga maritima: analysis (usage of AspDH in the quantitative measurement of amino acids, 2-oxo acids, and ammonia or urea in studies involving clinical settings, bioprocess control, and nutrition) [Li 2012]; synthesis (potential application of AspDH for cost-effective and efficient L-Asp production via both fermentative and enzymatic systems. The ability to catalyze stereospecific reactions has also stimulated research interest in amino acid dehydrogenases as biocatalysts to produce synthons for pharmaceutical and food industries, e.g., enantiomerically pure non-natural amino acids as drug precursors) [Li 2012]; analysis (development of a genetically encoded fluorescent protein construct for monitoring of L-Asp in vitro, and employment of aspartate dehydrogenase scaffold as a biorecognition element) [Ozyurt 2013]
Names used in Thermotoga maritima: L-aspartate dehydrogenase [Yang 2003, Yoneda 2007, Li 2012]; L-aspDH [Yoneda 2007, Li 2012]

Protein in Archaeoglobus fulgidus: studied in [Yoneda 2006, Li 2012]; nadX (O28440) [Yoneda 2007]
Natural substrates and products in Archaeoglobus fulgidus: L-aspartate + H2O + NAD(P)+ <=> oxaloacetate + NH3 + NAD(P)H + H+ [Li 2012]
Substrates and products in Archaeoglobus fulgidus: L-aspartate + NAD(P)+ + H2O -> oxaloacetate + NH4+ + NAD(P)H (the enzyme shows pro-R (A-type) stereospecificity for hydrogen transfer from the C4 position of the nicotinamide moiety ofNADH) [Yoneda 2006]; L-aspartate + NAD+ -> oxaloacetate + NH4+ + NADH [Yoneda 2006, Yoneda 2007]; no activity with D-aspartate, L-glutamate, L-alanine, L-leucine, L-phenylalanine, L-proline, glycine, L-serine, L-lysine, L-norvaline, L-norleucine, L-homoserine and L-2-amino-n-butyrate [Yoneda 2006]; L-aspartate + H2O + NAD+ <=> oxaloacetate + NH3 + NADH + H+ [Li 2012]; L-aspartate + H2O + NADP+ <=> oxaloacetate + NH3 + NADPH + H+ [Li 2012]; AspDH catalysis involves the transfer of pro-R (A-type) hydrogen from the nicotinamide moiety of the reduced coenzyme. AspDHs exhibit a characteristically narrow substrate range, with exclusive activity for L-Asp and oxaloacetate [Li 2012]; oxaloacetate + NH3 + NADH + H+ <=> L-aspartate + H2O + NAD+ [Li 2012]; oxaloacetate + NH3 + NADPH + H+ <=> L-aspartate + H2O + NADP+ [Li 2012]
Cofactors in Archaeoglobus fulgidus: NAD(P)+ [Yoneda 2006]; NAD+ [Yoneda 2007, Li 2012]; L-AspDH can utilize both NAD+ and NADP+ as a coenzyme, albeit at different efficiencies [Li 2012]; NADH [Li 2012]; NADP+ [Li 2012]; NADPH [Li 2012]
Activators (+) in Archaeoglobus fulgidus: unaffected by EDTA, CaCl2, NiCl2, CoCl2, CuSO4 or ZnCl2 [Yoneda 2006]
KM in Archaeoglobus fulgidus: 0.014 mM for NADH [Yoneda 2006]; 0.11 mM for NAD+ [Yoneda 2006]; 0.19 mM for L-aspartate (with NAD+ as the electron acceptor) [Yoneda 2006]; 0.32 mM for NADP+ [Yoneda 2006]; 1.2 mM for oxaloacetate [Yoneda 2006]; 4.3 mM for L-aspartate (with NADP+ as the electron acceptor) [Yoneda 2006]; 167 mM for NH4+ [Yoneda 2006]; 0.061 mM for NADH (pH not specified in the publication, 50°C) [Li 2012]; 0.97 mM for NAD+ (pH 11.6, 50°C) [Li 2012]; 2.3 mM for L-aspartate (pH 11.6, 50°C, with NAD+) [Li 2012]; 2.32 mM for oxaloacetate (pH not specified in the publication, 50°C, with NADH) [Li 2012]; 7.43 mM for NADP+ (pH 11.6, 50°C) [Li 2012]; 14.9 mM for NH3 (pH not specified in the publication, 50°C, with NADH) [Li 2012]; 26.6 mM for L-aspartate (pH 11.6, 50°C, with NADP+) [Li 2012]
Specific activity in Archaeoglobus fulgidus: 4.6 µmol/min/mg (purified enzyme, at 50 °C) [Yoneda 2006]; 4.6 µmol/min/mg (50°C, pH 11.6) [Li 2012]
Function in Archaeoglobus fulgidus: evolution (L-AspDH members and other putative homologs share surprisingly low homology, below 10%, with the other amino acid dehydrogenases) [Li 2012]; three-dimensional structure comparisons, overview [Li 2012]; physiological function (involvement of L-AspDH in NAD biosynthesis, overview) [Li 2012]
Subunits in Archaeoglobus fulgidus: homodimer (2 * 26000, SDS-PAGE, 2 * 26208, sequence analysis) [Yoneda 2006]; tetramer (x-ray crystallography) [Yoneda 2007]; homodimer (2 * 26000) [Li 2012]; three-dimensional structure comparisons, overview [Li 2012]
Molecular weight in Archaeoglobus fulgidus: 26000 Da (2 * 26000, SDS-PAGE, 2 * 26208, sequence analysis) [Yoneda 2006]; 26208 Da (2 * 26000, SDS-PAGE, 2 * 26208, sequence analysis) [Yoneda 2006]; 48000 Da (gel filtration) [Yoneda 2006]; 26000 Da (2 * 26000) [Li 2012]
pH optimum in Archaeoglobus fulgidus: 11.6 [Yoneda 2006]; 11.6 (deamination) [Li 2012]
Temperature optimum in Archaeoglobus fulgidus: 80 °C [Yoneda 2006, Li 2012]
Temperature range in Archaeoglobus fulgidus: 37-100 °C [Yoneda 2006]
pH stability in Archaeoglobus fulgidus: 4.5-11.5 (stable) [Li 2012]
Thermal stability in Archaeoglobus fulgidus: 80 °C (stable for 1 h) [Yoneda 2006]; 100 °C (the half life at 100°C is 10 min) [Yoneda 2007]; thermostability of AfuAspDH is mainly ascribed to the intersubunit ion and aromatic pair interactions in the enzyme [Li 2012]; 80 °C (above, Tm of purified enzyme) [Li 2012]; 100 °C (half-life is 10 min) [Li 2012]
Crystal structure in Archaeoglobus fulgidus: sitting drop vapour diffusion method with 100 mM phosphate-citrate buffer pH 4.2 (60.5 mM, Na2HPO4, 39.5 mM citric acid), 5% (v/v) polyethylene glycol 3000 (PEG 3000), 10% (v/v) glycerol and 22% (v/v) 1,2-propanediol [Yoneda 2007]
Cloning in Archaeoglobus fulgidus: ligated into the expression vector pET11a, expression in Escherichia coli strain BL21(DE3) [Yoneda 2006]; expressed in Escherichia coli [Yoneda 2007]
Purification in Archaeoglobus fulgidus: to homogeneity by heat treatment and affinity chromatography [Yoneda 2006]
Application in Archaeoglobus fulgidus: first report of an archaeal L-aspartate dehydrogenase, within the archaeal domain, homologues in many methanogenic species, but not in Thermococcales or Sulfolobales species [Yoneda 2006]; analysis (usage of AspDH in the quantitative measurement of amino acids, 2-oxo acids, and ammonia or urea in studies involving clinical settings, bioprocess control, and nutrition) [Li 2012]; synthesis (potential application of AspDH for cost-effective and efficient L-Asp production via both fermentative and enzymatic systems. The ability to catalyze stereospecific reactions has also stimulated research interest in amino acid dehydrogenases as biocatalysts to produce synthons for pharmaceutical and food industries, e.g., enantiomerically pure non-natural amino acids as drug precursors) [Li 2012]
Names used in Archaeoglobus fulgidus: L-aspartate dehydrogenase [Yoneda 2006, Yoneda 2007, Li 2012]; L-aspDH [Yoneda 2006, Yoneda 2007, Li 2012]

Protein in Klebsiella pneumoniae: vitamin B12-producing strain IFO 13541 [Okamura 1998]; subsp. pneumoniae, gene KPN_03362 [Li 2012]; studied in [Li 2017]
Natural substrates and products in Klebsiella pneumoniae: L-aspartate + NADP+ + H2O -> oxaloacetate + NH4+ + NADPH [Okamura 1998]; L-aspartate + H2O + NAD(P)+ <=> oxaloacetate + NH3 + NAD(P)H + H+ [Li 2012]
Substrates and products in Klebsiella pneumoniae: not: D-aspartate, L-glutamate, L-glycine, L-alanine, L-threonine, L-serine, L-leucine, L-isoleucine, L-methionine, L-cysteine, L-proline, L-valine, L-phenylalanine, L-tyrosine, L-tryptophan, L-lysine, L-histidine, L-arginine [Okamura 1998]; L-aspartate + H2O + NAD+ <=> oxaloacetate + NH3 + NADH + H+ [Li 2012]; L-aspartate + H2O + NADP+ <=> oxaloacetate + NH3 + NADPH + H+ [Li 2012]; AspDH catalysis involves the transfer of pro-R (A-type) hydrogen from the nicotinamide moiety of the reduced coenzyme. AspDHs exhibit a characteristically narrow substrate range, with exclusive activity for L-Asp and oxaloacetate [Li 2012]; oxaloacetate + NH3 + NADH + H+ <=> L-aspartate + H2O + NAD+ [Li 2012]; oxaloacetate + NH3 + NADPH + H+ <=> L-aspartate + H2O + NADP+ [Li 2012]; 2-oxoglutarate + NH3 + NAD(P)H + H+ -> L-glutamate + H2O + NAD(P)+ [Li 2017]; L-alanine + H2O + NAD(P)+ -> pyruvate + NH3 + NAD(P)H + H+ [Li 2017]; L-aspartate + H2O + NAD(P)+ -> oxaloacetate + NH3 + NAD(P)H + H+ [Li 2017]; L-glutamate + H2O + NAD(P)+ -> 2-oxoglutarate + NH3 + NAD(P)H + H+ [Li 2017]; oxaloacetate + NH3 + NAD(P)H + H+ -> L-aspartate + H2O + NAD(P)+ [Li 2017]; pyruvate + NH3 + NAD(P)H + H+ -> L-alanine + H2O + NAD(P)+ [Li 2017]
Cofactors in Klebsiella pneumoniae: not: NAD+, FMN, FAD [Okamura 1998]; NADP+ (requires NADP+ as coenzyme) [Okamura 1998]; L-AspDH can utilize both NAD+ and NADP+ as a coenzyme, albeit at different efficiencies, the L-AspDH of Klebsiella pneumoniae shows a higher specificity for NADP+ but inactive with NAD+ [Li 2012]; NAD+ [Li 2012]; NADH [Li 2012]; NADP+ [Li 2012]; NADPH [Li 2012]
Inhibitors (-) in Klebsiella pneumoniae: EDTA [Okamura 1998]; K+ (potassium ion in phosphate buffer may be inhibitory) [Okamura 1998]
Specific activity in Klebsiella pneumoniae: 0.045 µmol/min/mg (pH 7, 30°C, crude extract) [Okamura 1998]; 0.045 µmol/min/mg (30°C, pH not specified in the publication) [Li 2012]; 3.42 µmol/min/mg (deamination, pH 8.2, temperature not specified in the publication) [Li 2017]; 26.5 µmol/min/mg (amination, pH 8.2, temperature not specified in the publication) [Li 2017]
Function in Klebsiella pneumoniae: evolution (L-AspDH members and other putative homologs share surprisingly low homology, below 10%, with the other amino acid dehydrogenases) [Li 2012]; three-dimensional structure comparisons, overview [Li 2012]; physiological function (involvement of L-AspDH in NAD biosynthesis, overview) [Li 2012]
Subunits in Klebsiella pneumoniae: homodimer (2 * 62000, SDS-PAGE) [Okamura 1998]; homodimer (2 * 27000, about, sequence calculation) [Li 2012]; homodimer (three-dimensional structure comparisons, overview) [Li 2012]; three-dimensional structure comparisons, overview [Li 2012]
Molecular weight in Klebsiella pneumoniae: 62000 Da (2 * 62000, SDS-PAGE) [Okamura 1998]; 124000 Da (gel filtration) [Okamura 1998]; 27000 Da (2 * 27000, about, sequence calculation) [Li 2012]
pH optimum in Klebsiella pneumoniae: 7 (in Tris-HCl buffer, oxidative deamination of L-aspartate) [Okamura 1998]; 8 (in potassium phosphate buffer, oxidative deamination of L-aspartate) [Okamura 1998]
Temperature optimum in Klebsiella pneumoniae: 30 °C (assay at) [Okamura 1998]; 35 °C [Li 2017]
Thermal stability in Klebsiella pneumoniae: 20 °C (up to 20°C, 10 min, Tris-HCl buffer, pH 7.5, stable) [Okamura 1998]; 50 °C (10 min, Tris-HCl buffer, pH 7.5, 70% loss of activity) [Okamura 1998]; 60 °C (10 min, Tris-HCl buffer, pH 7.5, 100% loss of activity) [Okamura 1998]; 100 °C (boiling inactivates) [Okamura 1998]; 35 °C (20 min, 75% loss of activity) [Li 2017]
Stability in Klebsiella pneumoniae: enzyme activity in Tris-HCl buffer is about 7fold higher than in potassium phosphate buffer [Okamura 1998]
Cloning in Klebsiella pneumoniae: gene KPN_03362, DNA and amino acid sequence determination and analysis [Li 2012]; expression in Escherichia coli [Li 2017]
Purification in Klebsiella pneumoniae: about 500fold [Okamura 1998]
Application in Klebsiella pneumoniae: analysis (usage of AspDH in the quantitative measurement of amino acids, 2-oxo acids, and ammonia or urea in studies involving clinical settings, bioprocess control, and nutrition) [Li 2012]; synthesis (potential application of AspDH for cost-effective and efficient L-Asp production via both fermentative and enzymatic systems. The ability to catalyze stereospecific reactions has also stimulated research interest in amino acid dehydrogenases as biocatalysts to produce synthons for pharmaceutical and food industries, e.g., enantiomerically pure non-natural amino acids as drug precursors) [Li 2012]
Names used in Klebsiella pneumoniae: NAD-dependent aspartate dehydrogenase [Okamura 1998]; NADH2-dependent aspartate dehydrogenase [Okamura 1998]; NADP+-dependent aspartate dehydrogenase [Okamura 1998]; L-aspartate dehydrogenase [Li 2012]; L-aspDH [Li 2012]

Protein in Cupriavidus necator: studied in [Li 2012]; Q46VA0 (gene B3576) [Li 2011b]
Natural substrates and products in Cupriavidus necator: L-aspartate + H2O + NAD(P)+ <=> oxaloacetate + NH3 + NAD(P)H + H+ [Li 2012, Li 2011b]; the wild-type strain synthesizes 3-hydroxy-polybutyrate from fructose or L-Asp, while the enzyme knockout mutant strain does not [Li 2011b]
Substrates and products in Cupriavidus necator: L-aspartate + H2O + NAD+ <=> oxaloacetate + NH3 + NADH + H+ [Li 2012, Li 2011b]; L-aspartate + H2O + NADP+ <=> oxaloacetate + NH3 + NADPH + H+ [Li 2012, Li 2011b]; AspDH catalysis involves the transfer of pro-R (A-type) hydrogen from the nicotinamide moiety of the reduced coenzyme. AspDHs exhibit a characteristically narrow substrate range, with exclusive activity for L-Asp and oxaloacetate [Li 2012]; oxaloacetate + NH3 + NADH + H+ <=> L-aspartate + H2O + NAD+ [Li 2012, Li 2011b]; oxaloacetate + NH3 + NADPH + H+ <=> L-aspartate + H2O + NADP+ [Li 2012, Li 2011b]
Cofactors in Cupriavidus necator: L-AspDH can utilize both NAD+ and NADP+ as a coenzyme, albeit at different efficiencies, approximately 8fold higher Km value for NADP+ over NAD+ [Li 2012, Li 2011b]; NAD+ [Li 2012, Li 2011b]; NADH [Li 2012, Li 2011b]; NADP+ [Li 2012, Li 2011b]; NADPH [Li 2012, Li 2011b]
KM in Cupriavidus necator: 0.014 mM for NADH (pH not specified in the publication, 37°C) [Li 2012]; 0.11 mM for NAD+ (pH 10.2, 37°C) [Li 2012, Li 2011b]; 0.19 mM for L-aspartate (pH 10.2, 37°C, with NAD+) [Li 2012, Li 2011b]; 0.32 mM for NADP+ (pH 10.2, 37°C) [Li 2012, Li 2011b]; 1.2 mM for oxaloacetate (pH not specified in the publication, 37°C, with NADH) [Li 2012]; 4.3 mM for L-aspartate (pH 10.2, 37°C, with NADP+) [Li 2012, Li 2011b]; 167 mM for NH3 (pH not specified in the publication, 37°C, with NADH) [Li 2012]; 0.014 mM for NADH (pH 8.2, 37°C) [Li 2011b]; 1.2 mM for oxaloacetate (pH 8.2, 37°C, with NADH) [Li 2011b]; 167 mM for NH3 (pH 8.2, 37°C, with NADH) [Li 2011b]
Specific activity in Cupriavidus necator: 137 µmol/min/mg (37°C, pH 10.2) [Li 2012, Li 2011b]
Function in Cupriavidus necator: evolution (L-AspDH members and other putative homologs share surprisingly low homology, below 10%, with the other amino acid dehydrogenases) [Li 2012]; metabolism (proposed pathways of L-Asp metabolism, overview) [Li 2012]; three-dimensional structure comparisons, overview [Li 2012]; physiological function (involvement of L-AspDH in NAD biosynthesis, overview) [Li 2012]; physiological function (the wild-type strain synthesizes 3-hydroxy-polybutyrate from fructose or L-Asp, while the enzyme knockout mutant strain does not. The AspDH cluster might be involved in the biosynthesis of poly-3-hydroxyalkanoates) [Li 2011b]
Variants in Cupriavidus necator: construction of an AspDH knockout strain, growth phenotype, compared to the wild-type [Li 2011b]
Subunits in Cupriavidus necator: homodimer (2 * 28000) [Li 2012]; three-dimensional structure comparisons, overview [Li 2012]; homodimer (2 * 28000, SDS-PAGE) [Li 2011b]
Molecular weight in Cupriavidus necator: 28000 Da (2 * 28000) [Li 2012]; 28000 Da (2 * 28000, SDS-PAGE) [Li 2011b]
pH optimum in Cupriavidus necator: 10.2 (deamination) [Li 2012, Li 2011b]; 8.2 (amination) [Li 2011b]
Temperature optimum in Cupriavidus necator: 50 °C [Li 2012, Li 2011b]
Temperature range in Cupriavidus necator: 30-60 °C (activity range, profile overview) [Li 2011b]
pH stability in Cupriavidus necator: 5.8-7.2 (stable) [Li 2012, Li 2011b]
Thermal stability in Cupriavidus necator: 49 °C (20 min, Tm of purified enzyme) [Li 2012, Li 2011b]; 35 °C (20 min, fully stable up to) [Li 2011b]; 55 °C (20 min, inactivation) [Li 2011b]
Cloning in Cupriavidus necator: AspDH gene cluster, gene AspDH expression in Escherichia coli strain BL21(DE3), quantitative real-time PCR expression analysis [Li 2011b]
Application in Cupriavidus necator: analysis (usage of AspDH in the quantitative measurement of amino acids, 2-oxo acids, and ammonia or urea in studies involving clinical settings, bioprocess control, and nutrition) [Li 2012]; synthesis (potential application of AspDH for cost-effective and efficient L-Asp production via both fermentative and enzymatic systems. The ability to catalyze stereospecific reactions has also stimulated research interest in amino acid dehydrogenases as biocatalysts to produce synthons for pharmaceutical and food industries, e.g., enantiomerically pure non-natural amino acids as drug precursors) [Li 2012]
Names used in Cupriavidus necator: L-aspartate dehydrogenase [Li 2012, Li 2011b]; L-aspDH [Li 2012, Li 2011b]

References:
[Okamura 1998] Okamura, T.; Noda, H.; Fukuda, S.; Ohsugi, M. Aspartate dehydrogenase in vitamin B12-producing Klebsiella pneumoniae IFO 13541 (1998), J. Nutr. Sci. Vitaminol., 44, 483-490.
[Yang 2003] Yang, Z.; Savchenko, A.; Yakunin, A.; Zhang, R.; Edwards, A.; Arrowsmith, C.; Tong, L. Aspartate dehydrogenase, a novel enzyme identified from structural and functional studies of TM1643 (2003), J. Biol. Chem., 278, 8804-8808.
[Yoneda 2006] Yoneda, K.; Kawakami, R.; Tagashira, Y.; Sakuraba, H.; Goda, S.; Ohshima, T. The first archaeal L-aspartate dehydrogenase from the hyperthermophile Archaeoglobus fulgidus: Gene cloning and enzymological characterization (2006), Biochim. Biophys. Acta, 1764, 1087-1093.
[Yoneda 2007] Yoneda, K.; Sakuraba, H.; Tsuge, H.; Katunuma, N.; Ohshima, T. Crystal structure of archaeal highly thermostable L-aspartate dehydrogenase/NAD/citrate ternary complex (2007), FEBS J., 274, 4315-4325.
[Li 2011a] Li, Y.; Kawakami, N.; Ogola, H.J.; Ashida, H.; Ishikawa, T.; Shibata, H.; Sawa, Y. A novel L-aspartate dehydrogenase from the mesophilic bacterium Pseudomonas aeruginosa PAO1: molecular characterization and application for L-aspartate production (2011), Appl. Microbiol. Biotechnol., 90, 1953-1962.
[Li 2012] Li, Y.; Ogola, H.J.; Sawa, Y. L-aspartate dehydrogenase: features and applications (2012), Appl. Microbiol. Biotechnol., 93, 503-516.
[Li 2011b] Li, Y.; Ishida, M.; Ashida, H.; Ishikawa, T.; Shibata, H.; Sawa, Y. A non-NadB type L-aspartate dehydrogenase from Ralstonia eutropha strain JMP134: molecular characterization and physiological functions (2011), Biosci. Biotechnol. Biochem., 75, 1524-1532.
[Ozyurt 2013] Ozyurt, C.; Evran, S.; Telefoncu, A. Development of a novel fluorescent protein construct by genetically fusing green fluorescent protein to the N-terminal of aspartate dehydrogenase (2013), Biotechnol. Appl. Biochem., 60, 399-404.
[Wu 2019] Wu, W.; Zhang, Y.; Liu, D.; Chen, Z. Efficient mining of natural NADH-utilizing dehydrogenases enables systematic cofactor engineering of lysine synthesis pathway of Corynebacterium glutamicum (2019), Metab. Eng., 52, 77-86 .
[Li 2017] Li, H.; Zhu, T.; Miao, L.; Zhang, D.; Li, Y.; Li, Q.; Li, Y. Discovery of novel highly active and stable aspartate dehydrogenases (2017), Sci. Rep., 7, 7881 .